2,5-Diketo-3-deoxy-D-gluconate (cpd02663) in ModelSEED biochemistry

formula C6H7O6, charge -1, mass 175.0; SMILES O=C([O-])C(=O)C[C@H](O)C(=O)CO; InChIKey IBGYNIRCYXIAON-VKHMYHEASA-M

Synonyms: (4S)-4,6-Dihydroxy-2,5-dioxohexanoate; (4S)-4,6-dihydroxy-2,5-dioxohexanoate; 2,5-didehydro-3-deoxy-L-galactonate; 2,5-diketo-3-deoxygluconate; 3-Deoxy-D-glycero-2,5-hexodiulosonate; 3-deoxy-D-glycero-2,5-hexodiulosonate; 3-deoxy-D-glycero-hexo-2,5-diulosonate; DKII

KEGG C04349; MetaCyc CPD-343; ChEBI 29071; BiGG 46dh25dohxn

Formed in:
- NAD + 2-keto-3-deoxygluconate <=> NADH + H+ + 2,5-Diketo-3-deoxy-D-gluconate (rxn01124, EC 1.1.1.125, 1.1.1.127)
- 5-keto-4-deoxyuronate <=> 2,5-Diketo-3-deoxy-D-gluconate (rxn42006, EC 5.3.1.17)
- NAD + 2-keto-3-deoxy-L-galactonate <=> NADH + H+ + 2,5-Diketo-3-deoxy-D-gluconate (rxn46576, EC 1.1.1.389)
Consumed in:
- 2,5-Diketo-3-deoxy-D-gluconate => 5-Dehydro-4-deoxy-D-glucuronate (rxn03043, EC 5.3.1.17)